Pathway: Secondary metabolite biosynthesis
Organism: Penicillium citrinum

Class: Secondary metabolite biosynthesis

Member: Indoleamine 2,3-dioxygenase qulI, UniProt P0DUR8, EC 1.13.11.52
  D-tryptophan + O2 = N-formyl-D-kynurenine [RHEA:14189] PMID:32663343
  L-tryptophan + O2 = N-formyl-L-kynurenine [RHEA:24536]
  Cofactors: heme
  Evidence for the pathway: experimental (PMID:32663343)
Member: Polyketide synthase-nonribosomal peptide synthetase pnltA, gene pnltA, UniProt A0A9W9TFE0, EC 2.3.1.-, 6.3.2.-
  Function: Hybrid PKS-NRPS synthetase; part of the gene cluster that mediates the biosynthesis of penicilactam A, a fungal alkaloid featuring a rare 5-oxaindolizidine scaffold (PubMed:40375862). This pathway ultilizes the hybrid polyketide synthase-nonribosomal peptide synthetase (PKS-NRPS) pnltA to assemble the prolinol-containing precursor scalusamide A. The polyketide moity is synthesized by the PKS part of pnltA by condensing one acetyl-CoA starter unit and 4 malonyl-CoA elongation units, with one methylation reaction. The D-prolinol moiety in scalusamide A, despite pnltA's lack of epimerization domains, implies selective recruitment of D-proline by the adenylation (A) domain. The pnltA reductase (R) domain mediates reductive release of scalusamide A. PlntA lacks an enyol reductase domain and the trans-enoyl reductase pnltB is essential for the production of scalusamide A by pnltA (PubMed:40375862). The multifunctional cytochrome P450 enzyme pnltC then orchestrates two mechanistically distinct reactions: radical-mediated C-C bond cleavage followed by iminium-driven cyclization to convert scalusamide A into penicilactam A (PubMed:40375862).
  Evidence for the pathway: experimental (PMID:40375862)
Member: Trans-enoyl reductase pnltB, gene pnltB, UniProt A0A9W9TGP7, EC 1.-.-.-
  Function: Hybrid PKS-NRPS synthetase; part of the gene cluster that mediates the biosynthesis of penicilactam A, a fungal alkaloid featuring a rare 5-oxaindolizidine scaffold (PubMed:40375862). This pathway ultilizes the hybrid polyketide synthase-nonribosomal peptide synthetase (PKS-NRPS) pnltA to assemble the prolinol-containing precursor scalusamide A. The polyketide moity is synthesized by the PKS part of pnltA by condensing one acetyl-CoA starter unit and 4 malonyl-CoA elongation units, with one methylation reaction. The D-prolinol moiety in scalusamide A, despite pnltA's lack of epimerization domains, implies selective recruitment of D-proline by the adenylation (A) domain. The pnltA reductase (R) domain mediates reductive release of scalusamide A. PlntA lacks an enyol reductase domain and the trans-enoyl reductase pnltB is essential for the production of scalusamide A by pnltA (PubMed:40375862). The multifunctional cytochrome P450 enzyme pnltC then orchestrates two mechanistically distinct reactions: radical-mediated C-C bond cleavage followed by iminium-driven cyclization to convert scalusamide A into penicilactam A (PubMed:40375862).
  Evidence for the pathway: experimental (PMID:40375862)
Member: Cytochrome P450 monooxygenase pnltC, gene pnltC, UniProt A0A9W9TFI6, EC 1.-.-.-
  Cofactors: heme
  Function: Hybrid PKS-NRPS synthetase; part of the gene cluster that mediates the biosynthesis of penicilactam A, a fungal alkaloid featuring a rare 5-oxaindolizidine scaffold (PubMed:40375862). The multifunctional cytochrome P450 enzyme pnltC orchestrates two mechanistically distinct reactions: radical-mediated C-C bond cleavage followed by iminium-driven cyclization to convert scalusamide A into penicilactam A (PubMed:40375862). This pathway ultilizes the hybrid polyketide synthase-nonribosomal peptide synthetase (PKS-NRPS) pnltA to assemble the prolinol-containing precursor scalusamide A. PlntA lacks an enyol reductase domain and the trans-enoyl reductase pnltB is essential for the production of scalusamide A by pnltA (PubMed:40375862).
  Evidence for the pathway: experimental (PMID:40375862)
